Relations of Homo sapiens SNORD88C in Comparative Toxicogenomics Database, through Pathway Commons

SNORD88C is affected by 17beta-estradiol [PMID 31614463]; versicolorin A [PMID 32106047].